Type: metabolite, approved drug

Targets:
1. A1 receptor [Adora1] (agonist, non-selective; pKi 7.1; rat; PMID 14662005)
2. A1 receptor [ADORA1] (agonist, non-selective; pKi 7.0; human; PMID 14662005)
3. A2A receptor [Adora2a] (agonist, non-selective; pKi 6.8; rat; PMID 14662005)
4. A2A receptor [ADORA2A] (agonist, non-selective; pKi 6.5; human; PMID 15822182, 7746802, 14662005)
5. A2B receptor [Adora2b] (agonist, non-selective; pKi 5.3; rat; PMID 14662005)
6. A2B receptor [ADORA2B] (agonist, non-selective; pKi 4.8; human; PMID 15822182, 7746802, 14662005)
7. A3 receptor [Adora3] (agonist, non-selective; pKi 5.2; rat; PMID 14662005)
8. A3 receptor [ADORA3] (agonist, non-selective; pKi 6.5; human; PMID 15822182, 7746802, 14662005)
9. phosphatidylinositol 4-kinase type 2 alpha [PI4K2A] (inhibitor, inhibition, family selective; pIC50 4.5-5.0; human; PMID 21704602)
10. phosphatidylinositol 4-kinase type 2 beta [PI4K2B] (inhibitor, inhibition, family selective; pIC50 4.5-5.0; human; PMID 21704602)
11. TRPM4 [TRPM4] (channel blocker, non-selective; pIC50 3.2; human)

Ligand: adenosine